Compound: Chlorobiphenyl-vancomycin
KEGG compound C12035

Properties:
* Formula: C79H84Cl3N9O24
* Exact mass: 1647.4695
* Mol weight: 1649.9172

Cross-references:
* PubChem: 14190
* ChEBI: 29555
